RHEA:21256: 3-phosphoshikimate 1-carboxyvinyltransferase (part 2 of 4)

Enzyme classification: EC 2.5.1.19, 3-phosphoshikimate 1-carboxyvinyltransferase
Equation: 3-phosphoshikimate + phosphoenolpyruvate = 5-O-(1-carboxyvinyl)-3-phosphoshikimate + phosphate
Left side:
- 3-phosphoshikimate [3-phosphonatoshikimate(3−)]: CHEBI:145989; formula C7H8O8P, charge -3; SMILES O=C([O-])C1=C[C@@H](OP(=O)([O-])[O-])[C@@H](O)[C@H](O)C1
- phosphoenolpyruvate [phosphonatoenolpyruvate]: CHEBI:58702; formula C3H2O6P, charge -3; SMILES C=C(OP(=O)([O-])[O-])C(=O)[O-]
Right side:
- 5-O-(1-carboxyvinyl)-3-phosphoshikimate [5-O-(1-carboxylatovinyl)-3-phosphonatoshikimate]: CHEBI:57701; formula C10H9O10P, charge -4; SMILES C=C(O[C@@H]1CC(C(=O)[O-])=C[C@@H](OP(=O)([O-])[O-])[C@H]1O)C(=O)[O-]
- phosphate [hydrogenphosphate]: CHEBI:43474; formula HO4P, charge -2; SMILES O=P([O-])([O-])O
Reaction SMILES (left to right): O=C([O-])C1=C[C@@H](OP(=O)([O-])[O-])[C@@H](O)[C@H](O)C1.C=C(OP(=O)([O-])[O-])C(=O)[O-]>>C=C(O[C@@H]1CC(C(=O)[O-])=C[C@@H](OP(=O)([O-])[O-])[C@H]1O)C(=O)[O-].O=P([O-])([O-])O
Status: approved, chemically balanced.
Gene Ontology function: GO:0003866 3-phosphoshikimate 1-carboxyvinyltransferase activity
Cross-references: EcoCyc 2.5.1.19-RXN; MetaCyc 2.5.1.19-RXN; KEGG R03460

- Citrobacter koseri (strain ATCC BAA-895 / CDC 4225-83 / SGSC4696): aroA, 3-phosphoshikimate 1-carboxyvinyltransferase (A8AIH5; physiological direction left-to-right; by sequence model)
- Clavispora lusitaniae (strain ATCC 42720) (Yeast) (Candida lusitaniae): ARO1, Pentafunctional AROM polypeptide (C4Y9D5; by sequence model)
- Clostridioides difficile (strain 630) (Peptoclostridium difficile): aroA, 3-phosphoshikimate 1-carboxyvinyltransferase (Q187E3; physiological direction left-to-right; by sequence model)
- Clostridium acetobutylicum (strain ATCC 824 / DSM 792 / JCM 1419 / IAM 19013 / LMG 5710 / NBRC 13948 / NRRL B-527 / VKM B-1787 / 2291 / W): aroA, 3-phosphoshikimate 1-carboxyvinyltransferase (Q97KM2; physiological direction left-to-right; by sequence model)
- Clostridium beijerinckii (strain ATCC 51743 / NCIMB 8052) (Clostridium acetobutylicum): aroA, 3-phosphoshikimate 1-carboxyvinyltransferase (A6M254; physiological direction left-to-right; by sequence model)
- Clostridium botulinum (strain Alaska E43 / Type E3): aroA, 3-phosphoshikimate 1-carboxyvinyltransferase (B2UYK7; physiological direction left-to-right; by sequence model)
- Clostridium botulinum (strain Eklund 17B / Type B): aroA, 3-phosphoshikimate 1-carboxyvinyltransferase (B2TQ51; physiological direction left-to-right; by sequence model)
- Clostridium kluyveri (strain ATCC 8527 / DSM 555 / NBRC 12016 / NCIMB 10680 / K1): aroA, 3-phosphoshikimate 1-carboxyvinyltransferase (A5N6A9; physiological direction left-to-right; by sequence model)
- Clostridium kluyveri (strain NBRC 12016): aroA, 3-phosphoshikimate 1-carboxyvinyltransferase (B9DZT0; physiological direction left-to-right; by sequence model)
- Clostridium novyi (strain NT): aroA, 3-phosphoshikimate 1-carboxyvinyltransferase (A0Q388; physiological direction left-to-right; by sequence model)
- Clostridium perfringens (strain 13 / Type A): aroA, 3-phosphoshikimate 1-carboxyvinyltransferase (Q8XMJ2; physiological direction left-to-right; by sequence model)
- Clostridium perfringens (strain ATCC 13124 / DSM 756 / JCM 1290 / NCIMB 6125 / NCTC 8237 / Type A): aroA, 3-phosphoshikimate 1-carboxyvinyltransferase (Q0TT99; physiological direction left-to-right; by sequence model)
- Clostridium perfringens (strain SM101 / Type A): aroA, 3-phosphoshikimate 1-carboxyvinyltransferase (Q0SV34; physiological direction left-to-right; by sequence model)
- Clostridium tetani (strain Massachusetts / E88): aroA, 3-phosphoshikimate 1-carboxyvinyltransferase (Q894D2; physiological direction left-to-right; by sequence model)
- Coccidioides posadasii (strain C735) (Valley fever fungus): CPC735_008210, Pentafunctional AROM polypeptide (C5PA86; by sequence model)
- Colwellia psychrerythraea (strain 34H / ATCC BAA-681) (Vibrio psychroerythus): aroA, 3-phosphoshikimate 1-carboxyvinyltransferase (Q482G5; physiological direction left-to-right; by sequence model)
- Coprinopsis cinerea (strain Okayama-7 / 130 / ATCC MYA-4618 / FGSC 9003) (Inky cap fungus) (Hormographiella aspergillata): CC1G_09809, Pentafunctional AROM polypeptide (A8NMB4; by sequence model)
- Corynebacterium efficiens (strain DSM 44549 / YS-314 / AJ 12310 / JCM 11189 / NBRC 100395): aroA, 3-phosphoshikimate 1-carboxyvinyltransferase (Q8FRI2; physiological direction left-to-right; by sequence model)
- Corynebacterium glutamicum (strain ATCC 13032 / DSM 20300 / JCM 1318 / BCRC 11384 / CCUG 27702 / LMG 3730 / NBRC 12168 / NCIMB 10025 / NRRL B-2784 / 534): aroA, 3-phosphoshikimate 1-carboxyvinyltransferase (Q9Z470; physiological direction left-to-right; by sequence model)
- Corynebacterium glutamicum (strain R): aroA, 3-phosphoshikimate 1-carboxyvinyltransferase (A4QC99; physiological direction left-to-right; by sequence model)
- Coxiella burnetii (strain CbuG_Q212) (Coxiella burnetii (strain Q212)): aroA, 3-phosphoshikimate 1-carboxyvinyltransferase (B6J1D9; physiological direction left-to-right; by sequence model)
- Coxiella burnetii (strain CbuK_Q154) (Coxiella burnetii (strain Q154)): aroA, 3-phosphoshikimate 1-carboxyvinyltransferase (B6J892; physiological direction left-to-right; by sequence model)
- Coxiella burnetii (strain Dugway 5J108-111): aroA, 3-phosphoshikimate 1-carboxyvinyltransferase (A9KCT5; physiological direction left-to-right; by sequence model)
- Coxiella burnetii (strain RSA 331 / Henzerling II): aroA, 3-phosphoshikimate 1-carboxyvinyltransferase (A9NC18; physiological direction left-to-right; by sequence model)
- Coxiella burnetii (strain RSA 493 / Nine Mile phase I): aroA, 3-phosphoshikimate 1-carboxyvinyltransferase (Q83E11; physiological direction left-to-right; by sequence model)
- Crocosphaera subtropica (strain ATCC 51142 / BH68) (Cyanothece sp. (strain ATCC 51142)): aroA, 3-phosphoshikimate 1-carboxyvinyltransferase (B1WZH9; physiological direction left-to-right; by sequence model)
- Cronobacter sakazakii (strain ATCC BAA-894) (Enterobacter sakazakii): aroA, 3-phosphoshikimate 1-carboxyvinyltransferase (A7MES7; physiological direction left-to-right; by sequence model)
- Cryptococcus deneoformans (strain B-3501A) (Cryptococcus neoformans var. neoformans serotype D): CNBB3730, Pentafunctional AROM polypeptide (P0CM23; by sequence model)
- Cryptococcus deneoformans (strain JEC21 / ATCC MYA-565) (Cryptococcus neoformans var. neoformans serotype D): CNB01990, Pentafunctional AROM polypeptide (P0CM22; by sequence model)
- Cupriavidus necator (strain ATCC 17699 / DSM 428 / KCTC 22496 / NCIMB 10442 / H16 / Stanier 337) (Ralstonia eutropha): aroA, 3-phosphoshikimate 1-carboxyvinyltransferase (Q0KDH9; physiological direction left-to-right; by sequence model)
- Cupriavidus pinatubonensis (strain JMP 134 / LMG 1197) (Cupriavidus necator (strain JMP 134)): aroA, 3-phosphoshikimate 1-carboxyvinyltransferase (Q46Y50; physiological direction left-to-right; by sequence model)
- Cupriavidus taiwanensis (strain DSM 17343 / BCRC 17206 / CCUG 44338 / CIP 107171 / LMG 19424 / R1) (Ralstonia taiwanensis (strain LMG 19424)): aroA, 3-phosphoshikimate 1-carboxyvinyltransferase (B3R368; physiological direction left-to-right; by sequence model)
- Dehalococcoides mccartyi (strain ATCC BAA-2100 / JCM 16839 / KCTC 5957 / BAV1): aroA, 3-phosphoshikimate 1-carboxyvinyltransferase (A5FRZ3; physiological direction left-to-right; by sequence model)
- Dehalococcoides mccartyi (strain ATCC BAA-2266 / KCTC 15142 / 195) (Dehalococcoides ethenogenes (strain 195)): aroA, 3-phosphoshikimate 1-carboxyvinyltransferase (Q3Z992; physiological direction left-to-right; by sequence model)
- Dehalococcoides mccartyi (strain CBDB1): aroA, 3-phosphoshikimate 1-carboxyvinyltransferase (Q3ZZI5; physiological direction left-to-right; by sequence model)
- Deinococcus geothermalis (strain DSM 11300 / CIP 105573 / AG-3a): aroA, 3-phosphoshikimate 1-carboxyvinyltransferase (Q1IZN3; physiological direction left-to-right; by sequence model)
- Deinococcus radiodurans (strain ATCC 13939 / DSM 20539 / JCM 16871 / CCUG 27074 / LMG 4051 / NBRC 15346 / NCIMB 9279 / VKM B-1422 / R1): aroA, 3-phosphoshikimate 1-carboxyvinyltransferase (Q9RVD3; physiological direction left-to-right; by sequence model)
- Desulfitobacterium hafniense (strain DSM 10664 / DCB-2): aroA, 3-phosphoshikimate 1-carboxyvinyltransferase (B8G2R0; physiological direction left-to-right; by sequence model)
- Desulfitobacterium hafniense (strain Y51): aroA, 3-phosphoshikimate 1-carboxyvinyltransferase (Q24V91; physiological direction left-to-right; by sequence model)
- Desulforamulus reducens (strain ATCC BAA-1160 / DSM 100696 / MI-1) (Desulfotomaculum reducens): aroA, 3-phosphoshikimate 1-carboxyvinyltransferase (A4J3N2; physiological direction left-to-right; by sequence model)
- Desulforudis audaxviator (strain MP104C): aroA, 3-phosphoshikimate 1-carboxyvinyltransferase (B1I3Z0; physiological direction left-to-right; by sequence model)
- Dichelobacter nodosus (Bacteroides nodosus): aroA, 3-phosphoshikimate 1-carboxyvinyltransferase (Q46550; physiological direction left-to-right; by sequence model)
- Dichelobacter nodosus (strain VCS1703A): aroA, 3-phosphoshikimate 1-carboxyvinyltransferase (A5EWS0; physiological direction left-to-right; by sequence model)
- Dinoroseobacter shibae (strain DSM 16493 / NCIMB 14021 / DFL 12): aroA, 3-phosphoshikimate 1-carboxyvinyltransferase (A8LSF0; physiological direction left-to-right; by sequence model)
- Edwardsiella ictaluri (strain 93-146): aroA, 3-phosphoshikimate 1-carboxyvinyltransferase (Q9X4H2; physiological direction left-to-right; by sequence model)
- Endomicrobium trichonymphae: aroA, 3-phosphoshikimate 1-carboxyvinyltransferase (B1GYQ3; physiological direction left-to-right; by sequence model)
- Enterobacter sp. (strain 638): aroA, 3-phosphoshikimate 1-carboxyvinyltransferase (A4W8S8; physiological direction left-to-right; by sequence model)
- Enterococcus faecalis (strain ATCC 47077 / OG1RF): aroA, 3-phosphoshikimate 1-carboxyvinyltransferase (F2MTI3; physiological direction left-to-right; by sequence model)
- Enterococcus faecalis (strain ATCC 700802 / V583): aroA, 3-phosphoshikimate 1-carboxyvinyltransferase (P0DH70; physiological direction left-to-right; by sequence model)
- Eremothecium gossypii (strain ATCC 10895 / CBS 109.51 / FGSC 9923 / NRRL Y-1056) (Yeast) (Ashbya gossypii): ARO1, Pentafunctional AROM polypeptide (Q74ZZ1; by sequence model)
- Erwinia tasmaniensis (strain DSM 17950 / CFBP 7177 / CIP 109463 / NCPPB 4357 / Et1/99): aroA, 3-phosphoshikimate 1-carboxyvinyltransferase (B2VC79; physiological direction left-to-right; by sequence model)
- Escherichia coli (strain 55989 / EAEC): aroA, 3-phosphoshikimate 1-carboxyvinyltransferase (B7LDA0; physiological direction left-to-right; by sequence model)
- Escherichia coli (strain ATCC 8739 / DSM 1576 / NBRC 3972 / NCIMB 8545 / WDCM 00012 / Crooks): aroA, 3-phosphoshikimate 1-carboxyvinyltransferase (B1IW23; physiological direction left-to-right; by sequence model)
- Escherichia coli (strain K12 / DH10B): aroA, 3-phosphoshikimate 1-carboxyvinyltransferase (B1X848; physiological direction left-to-right; by sequence model)
- Escherichia coli (strain K12 / MC4100 / BW2952): aroA, 3-phosphoshikimate 1-carboxyvinyltransferase (C4ZQ34; physiological direction left-to-right; by sequence model)
- Escherichia coli (strain SE11): aroA, 3-phosphoshikimate 1-carboxyvinyltransferase (B6I8Y0; physiological direction left-to-right; by sequence model)
- Escherichia coli (strain SMS-3-5 / SECEC): aroA, 3-phosphoshikimate 1-carboxyvinyltransferase (B1LJV6; physiological direction left-to-right; by sequence model)
- Escherichia coli (strain UTI89 / UPEC): aroA, 3-phosphoshikimate 1-carboxyvinyltransferase (Q1RDV0; physiological direction left-to-right; by sequence model)
- Escherichia coli O127:H6 (strain E2348/69 / EPEC): aroA, 3-phosphoshikimate 1-carboxyvinyltransferase (B7UMZ4; physiological direction left-to-right; by sequence model)
- Escherichia coli O139:H28 (strain E24377A / ETEC): aroA, 3-phosphoshikimate 1-carboxyvinyltransferase (A7ZJZ7; physiological direction left-to-right; by sequence model)
- Escherichia coli O157:H7: aroA, 3-phosphoshikimate 1-carboxyvinyltransferase (P0A6D4; physiological direction left-to-right; by sequence model)
- Escherichia coli O157:H7 (strain EC4115 / EHEC): aroA, 3-phosphoshikimate 1-carboxyvinyltransferase (B5YT42; physiological direction left-to-right; by sequence model)
- Escherichia coli O17:K52:H18 (strain UMN026 / ExPEC): aroA, 3-phosphoshikimate 1-carboxyvinyltransferase (B7NAQ7; physiological direction left-to-right; by sequence model)
- Escherichia coli O1:K1 / APEC: aroA, 3-phosphoshikimate 1-carboxyvinyltransferase (A1A9I5; physiological direction left-to-right; by sequence model)
- Escherichia coli O45:K1 (strain S88 / ExPEC): aroA, 3-phosphoshikimate 1-carboxyvinyltransferase (B7MHL7; physiological direction left-to-right; by sequence model)
- Escherichia coli O6:H1 (strain CFT073 / ATCC 700928 / UPEC): aroA, 3-phosphoshikimate 1-carboxyvinyltransferase (Q8FJB6; physiological direction left-to-right; by sequence model)
- Escherichia coli O6:K15:H31 (strain 536 / UPEC): aroA, 3-phosphoshikimate 1-carboxyvinyltransferase (Q0TJE5; physiological direction left-to-right; by sequence model)
- Escherichia coli O7:K1 (strain IAI39 / ExPEC): aroA, 3-phosphoshikimate 1-carboxyvinyltransferase (B7NM67; physiological direction left-to-right; by sequence model)
- Escherichia coli O8 (strain IAI1): aroA, 3-phosphoshikimate 1-carboxyvinyltransferase (B7M836; physiological direction left-to-right; by sequence model)
- Escherichia coli O81 (strain ED1a): aroA, 3-phosphoshikimate 1-carboxyvinyltransferase (B7MS23; physiological direction left-to-right; by sequence model)
- Escherichia coli O9:H4 (strain HS): aroA, 3-phosphoshikimate 1-carboxyvinyltransferase (A7ZYL1; physiological direction left-to-right; by sequence model)
- Fusarium vanettenii (strain ATCC MYA-4622 / CBS 123669 / FGSC 9596 / NRRL 45880 / 77-13-4) (Fusarium solani subsp. pisi): NECHADRAFT_47780, Pentafunctional AROM polypeptide (C7YZ74; by sequence model)
- Geobacillus kaustophilus (strain HTA426): aroA, 3-phosphoshikimate 1-carboxyvinyltransferase (Q5KXV5; physiological direction left-to-right; by sequence model)
- Geobacillus thermodenitrificans (strain NG80-2): aroA, 3-phosphoshikimate 1-carboxyvinyltransferase (A4IQ78; physiological direction left-to-right; by sequence model)
- Geobacter metallireducens (strain ATCC 53774 / DSM 7210 / GS-15): aroA, 3-phosphoshikimate 1-carboxyvinyltransferase (Q39XB8; physiological direction left-to-right; by sequence model)
- Geobacter sp. (strain M21): aroA, 3-phosphoshikimate 1-carboxyvinyltransferase (C6E2B1; physiological direction left-to-right; by sequence model)
- Geobacter sulfurreducens (strain ATCC 51573 / DSM 12127 / PCA): aroA, 3-phosphoshikimate 1-carboxyvinyltransferase (Q749Y6; physiological direction left-to-right; by sequence model)
- Geotalea daltonii (strain DSM 22248 / JCM 15807 / FRC-32) (Geobacter daltonii): aroA, 3-phosphoshikimate 1-carboxyvinyltransferase (B9LZG2; physiological direction left-to-right; by sequence model)
- Geotalea uraniireducens (strain Rf4) (Geobacter uraniireducens): aroA, 3-phosphoshikimate 1-carboxyvinyltransferase (A5GE08; physiological direction left-to-right; by sequence model)
- Gloeobacter violaceus (strain ATCC 29082 / PCC 7421): aroA, 3-phosphoshikimate 1-carboxyvinyltransferase (Q7NLT3; physiological direction left-to-right; by sequence model)
- Gloeothece citriformis (strain PCC 7424) (Cyanothece sp. (strain PCC 7424)): aroA, 3-phosphoshikimate 1-carboxyvinyltransferase (B7KLE7; physiological direction left-to-right; by sequence model)
- Gluconobacter oxydans (strain 621H) (Gluconobacter suboxydans): aroA, 3-phosphoshikimate 1-carboxyvinyltransferase (Q5FTC0; physiological direction left-to-right; by sequence model)
- Granulibacter bethesdensis (strain ATCC BAA-1260 / CGDNIH1): aroA, 3-phosphoshikimate 1-carboxyvinyltransferase (Q0BQH9; physiological direction left-to-right; by sequence model)
- Haemophilus ducreyi (strain 35000HP / ATCC 700724): aroA, 3-phosphoshikimate 1-carboxyvinyltransferase (Q7VLN9; physiological direction left-to-right; by sequence model)
- Haemophilus influenzae (strain 86-028NP): aroA, 3-phosphoshikimate 1-carboxyvinyltransferase (Q4QL19; physiological direction left-to-right; by sequence model)
- Haemophilus influenzae (strain ATCC 51907 / DSM 11121 / KW20 / Rd): aroA, 3-phosphoshikimate 1-carboxyvinyltransferase (Q03421; physiological direction left-to-right; by sequence model)
- Haemophilus influenzae (strain PittEE): aroA, 3-phosphoshikimate 1-carboxyvinyltransferase (A5UCH8; physiological direction left-to-right; by sequence model)
- Haemophilus influenzae (strain PittGG): aroA, 3-phosphoshikimate 1-carboxyvinyltransferase (A5UJ35; physiological direction left-to-right; by sequence model)
- Halalkalibacterium halodurans (strain ATCC BAA-125 / DSM 18197 / FERM 7344 / JCM 9153 / C-125) (Bacillus halodurans): aroA2, 3-phosphoshikimate 1-carboxyvinyltransferase 2 (Q9K9D5; physiological direction left-to-right; by sequence model); aroA1, 3-phosphoshikimate 1-carboxyvinyltransferase 1 (Q9KCA6; physiological direction left-to-right; by sequence model)
- Halobacterium salinarum (strain ATCC 29341 / DSM 671 / R1): aroA, 3-phosphoshikimate 1-carboxyvinyltransferase (B0R558; physiological direction left-to-right; by sequence model)
- Halobacterium salinarum (strain ATCC 700922 / JCM 11081 / NRC-1) (Halobacterium halobium): aroA, 3-phosphoshikimate 1-carboxyvinyltransferase (Q9HQC1; physiological direction left-to-right; by sequence model)
- Haloquadratum walsbyi (strain DSM 16790 / HBSQ001): aroA, 3-phosphoshikimate 1-carboxyvinyltransferase (Q18F09; physiological direction left-to-right; by sequence model)
- Halorhodospira halophila (strain DSM 244 / SL1) (Ectothiorhodospira halophila (strain DSM 244 / SL1)): aroA, 3-phosphoshikimate 1-carboxyvinyltransferase (A1WUI9; physiological direction left-to-right; by sequence model)
- Halorubrum lacusprofundi (strain ATCC 49239 / DSM 5036 / JCM 8891 / ACAM 34): aroA, 3-phosphoshikimate 1-carboxyvinyltransferase (B9LUD2; physiological direction left-to-right; by sequence model)
- Hamiltonella defensa subsp. Acyrthosiphon pisum (strain 5AT): aroA, 3-phosphoshikimate 1-carboxyvinyltransferase (C4K4D4; physiological direction left-to-right; by sequence model)
- Helicobacter acinonychis (strain Sheeba): aroA, 3-phosphoshikimate 1-carboxyvinyltransferase (Q17YI6; physiological direction left-to-right; by sequence model)
- Helicobacter hepaticus (strain ATCC 51449 / 3B1): aroA, 3-phosphoshikimate 1-carboxyvinyltransferase (Q7VJV4; physiological direction left-to-right; by sequence model)
- Helicobacter pylori (strain ATCC 700392 / 26695) (Campylobacter pylori): aroA, 3-phosphoshikimate 1-carboxyvinyltransferase (P56197; physiological direction left-to-right; by sequence model)
- Helicobacter pylori (strain DSM 105292 / G27): aroA, 3-phosphoshikimate 1-carboxyvinyltransferase (B5Z850; physiological direction left-to-right; by sequence model)
- Helicobacter pylori (strain HPAG1): aroA, 3-phosphoshikimate 1-carboxyvinyltransferase (Q1CSL4; physiological direction left-to-right; by sequence model)
- Helicobacter pylori (strain J99 / ATCC 700824) (Campylobacter pylori J99): aroA, 3-phosphoshikimate 1-carboxyvinyltransferase (Q9ZKF7; physiological direction left-to-right; by sequence model)
- Helicobacter pylori (strain P12): aroA, 3-phosphoshikimate 1-carboxyvinyltransferase (B6JMP3; physiological direction left-to-right; by sequence model)
- Helicobacter pylori (strain Shi470): aroA, 3-phosphoshikimate 1-carboxyvinyltransferase (B2UUF9; physiological direction left-to-right; by sequence model)
- Herminiimonas arsenicoxydans: aroA, 3-phosphoshikimate 1-carboxyvinyltransferase (A4G861; physiological direction left-to-right; by sequence model)
- Herpetosiphon aurantiacus (strain ATCC 23779 / DSM 785 / 114-95): aroA, 3-phosphoshikimate 1-carboxyvinyltransferase (A9AZ72; physiological direction left-to-right; by sequence model)
- Histophilus somni (Haemophilus somnus): aroA, 3-phosphoshikimate 1-carboxyvinyltransferase (P52310; physiological direction left-to-right; by sequence model)
- Histophilus somni (strain 129Pt) (Haemophilus somnus): aroA, 3-phosphoshikimate 1-carboxyvinyltransferase (Q0I320; physiological direction left-to-right; by sequence model)
- Histophilus somni (strain 2336) (Haemophilus somnus): aroA, 3-phosphoshikimate 1-carboxyvinyltransferase (B0UT47; physiological direction left-to-right; by sequence model)
- Histoplasma mississippiense (Darling's disease fungus): HCAG_06699, Pentafunctional AROM polypeptide (A6R8Q8; by sequence model)
- Hydrogenovibrio crunogenus (strain DSM 25203 / XCL-2) (Thiomicrospira crunogena): aroA, 3-phosphoshikimate 1-carboxyvinyltransferase (Q31GD2; physiological direction left-to-right; by sequence model)
- Hyphomonas neptunium (strain ATCC 15444): aroA, 3-phosphoshikimate 1-carboxyvinyltransferase (Q0C5R4; physiological direction left-to-right; by sequence model)
- Idiomarina loihiensis (strain ATCC BAA-735 / DSM 15497 / L2-TR): aroA, 3-phosphoshikimate 1-carboxyvinyltransferase (Q5QZ50; physiological direction left-to-right; by sequence model)
- Jannaschia sp. (strain CCS1): aroA, 3-phosphoshikimate 1-carboxyvinyltransferase (Q28UI7; physiological direction left-to-right; by sequence model)
- Janthinobacterium sp. (strain Marseille) (Minibacterium massiliensis): aroA, 3-phosphoshikimate 1-carboxyvinyltransferase (A6T1G3; physiological direction left-to-right; by sequence model)
- Klebsiella pneumoniae: aroA, 3-phosphoshikimate 1-carboxyvinyltransferase (P24497; physiological direction left-to-right; by sequence model)
- Klebsiella pneumoniae subsp. pneumoniae (strain ATCC 700721 / MGH 78578): aroA, 3-phosphoshikimate 1-carboxyvinyltransferase (A6T701; physiological direction left-to-right; by sequence model)
- Klebsiella variicola (strain 342) (Klebsiella pneumoniae): aroA, 3-phosphoshikimate 1-carboxyvinyltransferase (B5XY87; physiological direction left-to-right; by sequence model)
- Kluyveromyces lactis (strain ATCC 8585 / CBS 2359 / DSM 70799 / NBRC 1267 / NRRL Y-1140 / WM37) (Yeast) (Candida sphaerica): ARO1, Pentafunctional AROM polypeptide (Q6CJC4; by sequence model)
- Kocuria rhizophila (strain ATCC 9341 / DSM 348 / NBRC 103217 / DC2201): aroA, 3-phosphoshikimate 1-carboxyvinyltransferase (B2GLU6; physiological direction left-to-right; by sequence model)
- Komagataella phaffii (strain GS115 / ATCC 20864) (Yeast) (Pichia pastoris): ARO1, Pentafunctional AROM polypeptide (C4R4R8; by sequence model)
- Korarchaeum cryptofilum (strain OPF8): aroA, 3-phosphoshikimate 1-carboxyvinyltransferase (B1L5R5; physiological direction left-to-right; by sequence model)
- Koribacter versatilis (strain Ellin345): aroA, 3-phosphoshikimate 1-carboxyvinyltransferase (Q1IKI5; physiological direction left-to-right; by sequence model)
- Laccaria bicolor (strain S238N-H82 / ATCC MYA-4686) (Bicoloured deceiver) (Laccaria laccata var. bicolor): LACBIDRAFT_233717, Pentafunctional AROM polypeptide (B0D6H2; by sequence model)
- Lachancea thermotolerans (strain ATCC 56472 / CBS 6340 / NRRL Y-8284) (Yeast) (Kluyveromyces thermotolerans): ARO1, Pentafunctional AROM polypeptide (C5DN02; by sequence model)
- Lactiplantibacillus plantarum (strain ATCC BAA-793 / NCIMB 8826 / WCFS1) (Lactobacillus plantarum): aroA, 3-phosphoshikimate 1-carboxyvinyltransferase (Q88VL2; physiological direction left-to-right; by sequence model)
- Lactococcus lactis subsp. cremoris (strain MG1363): aroA, 3-phosphoshikimate 1-carboxyvinyltransferase (P43905; physiological direction left-to-right; by sequence model)
- Lactococcus lactis subsp. cremoris (strain SK11): aroA, 3-phosphoshikimate 1-carboxyvinyltransferase (Q02XD1; physiological direction left-to-right; by sequence model)
- Lactococcus lactis subsp. lactis (strain IL1403) (Streptococcus lactis): aroA, 3-phosphoshikimate 1-carboxyvinyltransferase (Q9CEU0; physiological direction left-to-right; by sequence model)
- Laribacter hongkongensis (strain HLHK9): aroA, 3-phosphoshikimate 1-carboxyvinyltransferase (C1D543; physiological direction left-to-right; by sequence model)
- Legionella pneumophila (strain Corby): aroA, 3-phosphoshikimate 1-carboxyvinyltransferase (A5IBR1; physiological direction left-to-right; by sequence model)
- Legionella pneumophila (strain Lens): aroA, 3-phosphoshikimate 1-carboxyvinyltransferase (Q5WWS9; physiological direction left-to-right; by sequence model)
- Legionella pneumophila (strain Paris): aroA, 3-phosphoshikimate 1-carboxyvinyltransferase (Q5X5E6; physiological direction left-to-right; by sequence model)
- Legionella pneumophila subsp. pneumophila (strain Philadelphia 1 / ATCC 33152 / DSM 7513): aroA, 3-phosphoshikimate 1-carboxyvinyltransferase (Q5ZVM1; physiological direction left-to-right; by sequence model)
- Leptospira biflexa serovar Patoc (strain Patoc 1 / ATCC 23582 / Paris): aroA, 3-phosphoshikimate 1-carboxyvinyltransferase (B0SM47; physiological direction left-to-right; by sequence model)
- Leptospira biflexa serovar Patoc (strain Patoc 1 / Ames): aroA, 3-phosphoshikimate 1-carboxyvinyltransferase (B0SDL8; physiological direction left-to-right; by sequence model)
- Leptospira borgpetersenii serovar Hardjo-bovis (strain JB197): aroA, 3-phosphoshikimate 1-carboxyvinyltransferase (Q04U42; physiological direction left-to-right; by sequence model)
- Leptospira borgpetersenii serovar Hardjo-bovis (strain L550): aroA, 3-phosphoshikimate 1-carboxyvinyltransferase (Q04ZI3; physiological direction left-to-right; by sequence model)
- Leptospira interrogans serogroup Icterohaemorrhagiae serovar Lai (strain 56601): aroA, 3-phosphoshikimate 1-carboxyvinyltransferase (Q8F6P5; physiological direction left-to-right; by sequence model)
- Leptospira interrogans serogroup Icterohaemorrhagiae serovar copenhageni (strain Fiocruz L1-130): aroA, 3-phosphoshikimate 1-carboxyvinyltransferase (Q72PM1; physiological direction left-to-right; by sequence model)
- Leuconostoc citreum (strain KM20): aroA, 3-phosphoshikimate 1-carboxyvinyltransferase (B1MYD1; physiological direction left-to-right; by sequence model)
- Leuconostoc mesenteroides subsp. mesenteroides (strain ATCC 8293 / DSM 20343 / BCRC 11652 / CCM 1803 / JCM 6124 / NCDO 523 / NBRC 100496 / NCIMB 8023 / NCTC 12954 / NRRL B-1118 / 37Y): aroA, 3-phosphoshikimate 1-carboxyvinyltransferase (Q03X10; physiological direction left-to-right; by sequence model)
- Limosilactobacillus fermentum (strain NBRC 3956 / LMG 18251) (Lactobacillus fermentum): aroA, 3-phosphoshikimate 1-carboxyvinyltransferase (B2GCR0; physiological direction left-to-right; by sequence model)
- Listeria innocua serovar 6a (strain ATCC BAA-680 / CLIP 11262): aroA, 3-phosphoshikimate 1-carboxyvinyltransferase (Q92A85; physiological direction left-to-right; by sequence model)
- Listeria monocytogenes serotype 4a (strain HCC23): aroA, 3-phosphoshikimate 1-carboxyvinyltransferase (B8DC03; physiological direction left-to-right; by sequence model)
- Listeria monocytogenes serotype 4b (strain CLIP80459): aroA, 3-phosphoshikimate 1-carboxyvinyltransferase (C1KWM3; physiological direction left-to-right; by sequence model)
- Listeria monocytogenes serotype 4b (strain F2365): aroA, 3-phosphoshikimate 1-carboxyvinyltransferase (Q71Y92; physiological direction left-to-right; by sequence model)
- Listeria monocytogenes serovar 1/2a (strain ATCC BAA-679 / EGD-e): aroA, 3-phosphoshikimate 1-carboxyvinyltransferase (Q8Y5Y0; physiological direction left-to-right; by sequence model)
- Listeria welshimeri serovar 6b (strain ATCC 35897 / DSM 20650 / CCUG 15529 / CIP 8149 / NCTC 11857 / SLCC 5334 / V8): aroA, 3-phosphoshikimate 1-carboxyvinyltransferase (A0AK35; physiological direction left-to-right; by sequence model)
- Lodderomyces elongisporus (strain ATCC 11503 / CBS 2605 / JCM 1781 / NBRC 1676 / NRRL YB-4239) (Yeast) (Saccharomyces elongisporus): ARO1-2, Pentafunctional AROM polypeptide 2 (A5H2P4; by sequence model); ARO1-1, Pentafunctional AROM polypeptide 1 (A5H2Q8; by sequence model)
- Magnetococcus marinus (strain ATCC BAA-1437 / JCM 17883 / MC-1): aroA, 3-phosphoshikimate 1-carboxyvinyltransferase (A0L408; physiological direction left-to-right; by sequence model)
- Malassezia globosa (strain ATCC MYA-4612 / CBS 7966) (Dandruff-associated fungus): MGL_3989, Pentafunctional AROM polypeptide (A8QCB2; by sequence model)
- Mannheimia haemolytica (Pasteurella haemolytica): aroA, 3-phosphoshikimate 1-carboxyvinyltransferase (P54220; physiological direction left-to-right; by sequence model)
- Mannheimia succiniciproducens (strain KCTC 0769BP / MBEL55E): aroA, 3-phosphoshikimate 1-carboxyvinyltransferase (Q65S78; physiological direction left-to-right; by sequence model)
- Maricaulis maris (strain MCS10) (Caulobacter maris): aroA, 3-phosphoshikimate 1-carboxyvinyltransferase (Q0ATJ1; physiological direction left-to-right; by sequence model)
- Marinomonas sp. (strain MWYL1): aroA, 3-phosphoshikimate 1-carboxyvinyltransferase (A6VXX9; physiological direction left-to-right; by sequence model)
- Mesorhizobium japonicum (strain LMG 29417 / CECT 9101 / MAFF 303099) (Mesorhizobium loti (strain MAFF 303099)): aroA, 3-phosphoshikimate 1-carboxyvinyltransferase (Q98CC1; physiological direction left-to-right; by sequence model)
- Methanobrevibacter smithii (strain ATCC 35061 / DSM 861 / OCM 144 / PS): aroA, 3-phosphoshikimate 1-carboxyvinyltransferase (A5UJV0; physiological direction left-to-right; by sequence model)
- Methanocaldococcus jannaschii (strain ATCC 43067 / DSM 2661 / JAL-1 / JCM 10045 / NBRC 100440) (Methanococcus jannaschii): aroA, 3-phosphoshikimate 1-carboxyvinyltransferase (Q57925; physiological direction left-to-right; by sequence model)
- Methanocella arvoryzae (strain DSM 22066 / NBRC 105507 / MRE50): aroA, 3-phosphoshikimate 1-carboxyvinyltransferase (Q0W6Q9; physiological direction left-to-right; by sequence model)
- Methanococcoides burtonii (strain DSM 6242 / NBRC 107633 / OCM 468 / ACE-M): aroA, 3-phosphoshikimate 1-carboxyvinyltransferase (Q12X18; physiological direction left-to-right; by sequence model)
